Text mining of the figure suggests these Homo sapiens genes: STEAP3, ACSL4, LPCAT3, POR, GPX4, DHODH
Text mining of the figure suggests these Mus musculus genes: Steap3, Acsl4, Lpcat3, Por, Gpx4, Dhodh

Caption: Regulatory pathways of ferroptosis. Ferroptosis is co-regulated by iron metabolism, lipid metabolism, and antioxidant systems. The inhibition of lipid peroxidation is mainly mediated by the SLC7A11-GSH-GPX4 pathway, FSP1-CoQ10-NAD (P)H pathway, GCH1-BH4-DHFR pathway and DHO-DHODH-OA pathway. Among them, the FSP1 pathway exists in the cytoplasm, the DHODH pathway exists in the mitochondria, and the GPX4 pathway plays a role in both. SLC7A11, Cystine/glutamate antiporter solute carrier family seven member 11; GPX4, glutathione peroxidase 4; GSH, glutathione; FSP1, ferroptosis suppressor protein 1; GGH1, GTP Cyclohydrolase 1; BH4, tetrahydrobiopterin; DHFR, dihydrofolate reductase; DHO, dehydrogenation of dihydroorotate; DHODH, Dihydroorotate Dehydrogenase; OA, orotate; ACSL4, acyl-CoA synthetase long-chain family member 4; LPCAT3, lysophosphatidylcholine acyltransferase 3; ALOXs, arachidonate lipoxygenases; POR, cytochrome P450 oxidoreductase.
Paper: Cooperation effects of radiation and ferroptosis on tumor suppression and radiation injury. Jing Su, et al. Front Cell Dev Biol. 2022;10:951116. PMC9513389, F1
Pathway figure: Cooperation effects of radiation and ferroptosis on tumor suppression and radiation injury
